Curated chemical-gene interactions, Comparative Toxicogenomics Database
Organism: Rattus norvegicus

The compound results in increased expression of mRNA:
- Cyp1a2, Cyp2b1 (PMID 16919048)
- Nr1i3 (PMID 31472229)

The compound results in increased activity of protein:
- Casp3 (PMID 17948936)
- Nr1i3 (PMID 27665777)

The compound results in decreased activity of protein:
- Cat (PMID 24876631)

The compound results in decreased expression of protein:
- Fshb (PMID 24876631)

The compound results in increased activity of protein alternative form:
- Nr1i3 (PMID 21778469)

The compound results in increased activity of protein mutant form:
- Nr1i3 (PMID 21778469)

Interactions in context:
- the compound binds to and results in increased activity of NR1I3 protein (PMID 31538121)
- fenvalerate inhibits the reaction [the compound binds to and results in increased activity of NR1I3 protein] (PMID 31538121)

Effects on cell and tissue processes:
- the compound results in increased detection of oxidative stress, in Erythrocytes (PMID 24876631)
- the compound results in increased detection of oxidative stress, in Uterus (PMID 24876631)
- [the compound results in increased detection of oxidative stress] which results in increased abundance of Hydrogen Peroxide, in Erythrocytes (PMID 24876631)
- [the compound results in increased detection of oxidative stress] which results in increased abundance of Hydrogen Peroxide, in Uterus (PMID 24876631)
- [the compound results in increased detection of oxidative stress] which results in increased abundance of Malondialdehyde, in Erythrocytes (PMID 24876631)
- [the compound results in increased detection of oxidative stress] which results in increased abundance of Malondialdehyde, in Uterus (PMID 24876631)
- the compound affects glutathione metabolic process, in Erythrocytes (PMID 24876631)
- the compound affects glutathione metabolic process, in Uterus (PMID 24876631)
- [the compound affects glutathione metabolic process] which results in decreased abundance of Glutathione, in Erythrocytes (PMID 24876631)
- [the compound affects glutathione metabolic process] which results in decreased abundance of Glutathione, in Uterus (PMID 24876631)
- the compound results in decreased glutathione peroxidase activity, in Erythrocytes (PMID 24876631)
- the compound results in decreased glutathione peroxidase activity, in Uterus (PMID 24876631)
- the compound results in increased glutathione peroxidase activity, in Ovary (PMID 24876631)
- the compound results in decreased glutathione transferase activity, in Uterus (PMID 24876631)
- the compound results in increased glutathione transferase activity, in Ovary (PMID 24876631)
- the compound results in increased glutathione transferase activity, in Erythrocytes (PMID 24876631)
- the compound results in increased hydrogen peroxide metabolic process, in Erythrocytes (PMID 24876631)
- the compound results in increased hydrogen peroxide metabolic process, in Uterus (PMID 24876631)
- [the compound results in increased hydrogen peroxide metabolic process] which results in increased abundance of Hydrogen Peroxide, in Erythrocytes (PMID 24876631)
- [the compound results in increased hydrogen peroxide metabolic process] which results in increased abundance of Hydrogen Peroxide, in Uterus (PMID 24876631)
- the compound results in increased lipid oxidation, in Erythrocytes (PMID 24876631)
- the compound results in increased lipid oxidation, in Uterus (PMID 24876631)
- [the compound results in increased lipid oxidation] which results in increased abundance of Malondialdehyde, in Erythrocytes (PMID 24876631)
- [the compound results in increased lipid oxidation] which results in increased abundance of Malondialdehyde, in Uterus (PMID 24876631)
- the compound affects progesterone metabolic process, in Plasma (PMID 24876631)
- [the compound affects progesterone metabolic process] which results in increased abundance of Progesterone, in Plasma (PMID 24876631)
- the compound results in decreased superoxide dismutase activity, in Erythrocytes (PMID 24876631)
- the compound results in decreased superoxide dismutase activity, in Uterus (PMID 24876631)

Compound: artemisinin (MeSH C031327)
